Nitrogen limitation inhibits TOR signaling and the subsequent activation of the CWI pathway
Our Paths Might Cross: the Role of the Fungal Cell Wall Integrity Pathway in Stress Response and Cross Talk with Other Stress Response Pathways . Beth Burgwyn Fuchs, et al. Eukaryot Cell. 2009 Nov;8(11):1616-1625. PMC2772411, F5

Nitrogen limitation inhibits TOR signaling and the subsequent activation of the CWI pathway. S. cerevisiae carries the genes TOR1 and TOR2. TOR signaling is activated in response to nitrogen or inhibited due to cellular exposure to nitrogen limitations or synthetically to the agent rapamycin. Rapamycin binds to the prolyl-isomerase enzyme FKBP12. Binding of FKBP12 and thus inhibition of Tor leads to Slt2/Mpk1 phosphorylation. In this process, the Tor/FKBP12 complex prevents Tap42, a type 2A phosphatase-associated protein that binds to Sit4, a type 2A-related serine threonine phosphatase, from inhibiting Rom2. As a likely recipient of TOR signaling, Rom2 stimulates the CWI pathway in a PKC pathway-dependent manner that leads to Slt2/Mpk1 activation.
